Causal activity model. Organism: Danio rerio.

1. activity of psmb1 [PMID 36477359]
   is causally upstream of or within cellular response to ethanol [PMID 36477359]

Gene products: psmb1

Model: Response to ethanol exposure enabled by psmb1 Drer